Reaction class: S2x-S2x:*-O3c:C8y+C8y-C8y+C8y
KEGG reaction class RC03378 (atom-type changes at the reaction centre, the different atoms and the matched atoms)

## Substrate-product pairs
* Dibenzothiophene / Dibenzothiophene-5-oxide

## Reactions
* Dibenzothiophene + Reduced FMN + Oxygen <=> Dibenzothiophene-5-oxide + FMN + H2O (R11161)
